TIGIT
Organism: Homo sapiens
Protein name: T-cell immunoreceptor with Ig and ITIM domains

Ligands in cell-cell communication lists:
NECTIN3 (Nectin-3): listed by CellChatDB (via LIANA), CellChatDB v2, CellPhoneDB (via LIANA), CellPhoneDB v5, Cellinker (via LIANA), ICELLNET (via LIANA), ICELLNET v2, LIANA consensus, LRdb, NicheNet v1, NicheNet v2, OmniPath ligrecextra; NECTIN signalling; cell-cell contact; KEGG: hsa04514; Signaling by Nectin; ligand-receptor; Checkpoint: Nectin; stimulation; PMID 1313846, 26927206, 30759143, 21982860
NECTIN2 (Nectin-2): listed by CellChatDB (via LIANA), CellChatDB v2, CellPhoneDB v5, ConnectomeDB2025, ICELLNET (via LIANA), ICELLNET v2, LIANA consensus, NicheNet v1, NicheNet v2, OmniPath ligrecextra, connectomeDB2020; NECTIN signalling; cell-cell contact; KEGG: hsa04514; Signaling by Nectin; ligand-receptor; Checkpoint: Nectin; plasma membrane ligand; PMID 1313846, 24987108, 27192565, 19815499, 28515320, 37542773, 21982860, 27978489
PVR (Poliovirus receptor): listed by CellChatDB (via LIANA), CellChatDB v2, CellPhoneDB v5, ConnectomeDB2025, ICELLNET (via LIANA), ICELLNET v2, LRdb, NicheNet v1, NicheNet v2, OmniPath ligrecextra, connectomeDB2020; PVR signalling; cell-cell contact; KEGG: hsa04514; Signaling by Poliovirus receptor; ligand-receptor; Checkpoint: Nectin; plasma membrane; secreted ligand; stimulation; PMID 19815499, 24987108, 27192565, 24658051, 21982860, 30591568, 28515320, 22421438
NECTIN4 (Nectin-4): listed by Cellinker (via LIANA), ConnectomeDB2025, LIANA consensus, NicheNet v2, connectomeDB2020; plasma membrane; secreted ligand; PMID 32503945, 37542773
ACE2 (Angiotensin-converting enzyme 2): listed by Cellinker (via LIANA), NicheNet v2
RECK (Reversion-inducing cysteine-rich protein with Kazal motifs): listed by Cellinker (via LIANA), NicheNet v2
SIRPA (Tyrosine-protein phosphatase non-receptor type substrate 1): listed by Cellinker (via LIANA), NicheNet v2
CD226 (CD226 antigen): listed by NicheNet v1; predicted
FCGR2A (Low affinity immunoglobulin gamma Fc region receptor II-a): listed by Cellinker (via LIANA)